Schematics of the metabolic pathways and their cellular localization affected in branched-chain organic acidurias and homocystinuria disorders mentioned in this work
Altered Redox Homeostasis in Branched-Chain Amino Acid Disorders, Organic Acidurias, and Homocystinuria. Eva Richard, et al. Oxid Med Cell Longev. 2018;2018:1246069. PMC5884027, F1

Schematics of the metabolic pathways and their cellular localization affected in branched-chain organic acidurias and homocystinuria disorders mentioned in this work. The affected genes and corresponding diseases (in boxes) are shown for each pathway.

Possible Homo sapiens genes, matched automatically to the figure's text: TCN2, CD320, MTHFR, ABCD4, CBLC, CBL, MMADHC, MTRR, CBS, DBT, BCKDHA, MMAB, CBLB, BCKDHB, DLD, BCKDK, PCCA, PCCB, PC
